# Oxaprozin
KEGG compound C07356

[Properties]
- Formula: C18H15NO3
- Exact mass: 293.1052
- Mol weight: 293.32

[Comment]
- Same as: D00463

[Cross-references]
- CAS: 21256-18-8
- PubChem: 9561
- PDB-CCD: BJ6[PDBj]
- NIKKAJI: J10.781F
